# alkaline phosphatase (Alkaline phosphatase H, phoA, UniProt Q02QC9)

Organism: Pseudomonas aeruginosa UCBPP-PA14
EC: 3.1.3.1

## Function
Has only phosphomonoesterase activity.

## Reactions catalysed
NADP + Water => NAD + Phosphate